3-hydroxyisoheptadecanoyl-CoA (cpd40304) in ModelSEED biochemistry

formula C38H64N7O18P3S, charge -4; SMILES CC(C)CCCCCCCCCCCC(O)CC(=O)SCCNC(=O)CCNC(=O)[C@H](O)C(C)(C)COP(=O)([O-])OP(=O)([O-])OC[C@H]1O[C@@H](n2cnc3c(N)ncnc32)[C@H](O)[C@@H]1OP(=O)([O-])[O-]; InChIKey UXWUSXRGWGOULX-JKWRZQDASA-J

Synonyms: 3'-phosphonatoadenosine 5'-{3-[(3R)-3-hydroxy-4-{[3-({2-[(3-hydroxy-15-methylhexadecanoyl)sulfanyl]ethyl}amino)-3-oxopropyl]amino}-2,2-dimethyl-4-oxobutyl] diphosphate}; 3-hydroxy-15-methylhexadecanoyl-CoA(4-); 3-hydroxy-15-methylhexadecanoyl-coenzyme A(4-); 3-hydroxy-15-methylpalmitoyl-CoA(4-); 3-hydroxy-15-methylpalmitoyl-coenzyme A(4-); 3-hydroxyisoheptadecanoyl-coenzyme A(4-)

ChEBI 71446

Consumed in:
- NADP + 3-hydroxyisoheptadecanoyl-CoA <=> NADPH + H+ + 3-oxoisoheptadecanoyl-CoA (rxn50374)
- 3-hydroxyisoheptadecanoyl-CoA <=> H2O + (2E)-15-methylhexadecenoyl-CoA (rxn50379)